Relations of Homo sapiens TCN1 in Comparative Toxicogenomics Database, through Pathway Commons
This database curates links between chemicals and genes. Its gene-to-gene pairs are inferred by rule, often only because both genes are linked to the same chemical, so the cited papers may not show a direct effect.

TCN1 has its expression controlled by IFNA1 [PMID 20370541]; IFNA13 [PMID 20370541].
TCN1 is affected by 2,3,7,8-tetrachlorodibenzodioxine [PMID 21998131]; Arsenic [PMID 32525701]; BKM120 [PMID 36139627]; Copper [PMID 20971185]; Lactic Acid [PMID 30851411]; N(alpha)-methyl-L-tryptophan [PMID 31054353]; aflatoxin B1 [PMID 27153756, 30157460]; amphotericin B [PMID 28534445]; benzo[a]pyrene [PMID 27901495]; bisphenol A [PMID 31601247]; cadmium atom [PMID 21120746, 29741670]; fulvestrant [PMID 31601247]; hydroquinone O-beta-D-glucopyranoside [PMID 17103032]; kojic acid [PMID 16595896]; nickel atom [PMID 25583101]; propanal [PMID 26079696]; silicon dioxide [PMID 25895662]; sodium arsenite [PMID 34032870]; sotorasib [PMID 36139627]; temozolomide [PMID 31758290]; trametinib [PMID 36139627]; zidovudine [PMID 20370541]; zoledronic acid [PMID 24714768].